LINC02874 (Homo sapiens): relations recorded in Comparative Toxicogenomics Database

LINC02874 is affected by aldehyde [PMID 25014914]; butanal [PMID 26079696]; pentanal [PMID 26079696]; propanal [PMID 26079696].